Toll-like receptor (TLR) dependent signaling pathways
Innate Immune Sensing of Viruses and Its Consequences for the Central Nervous System. Hina Singh, et al. Viruses. 2021 Feb;13(2):170. PMC7912342, F1

Toll-like receptor (TLR) dependent signaling pathways. TLR 2, -4, -10 are localized to the cell membrane, while TLR3, -7, -8, -9 are localized to the endosomal compartment. Homo- or heterodimerization initiates the signaling via two major downstream adaptor proteins, MyD88 and TRIF. MyD88 dependent signaling is common in all the TLRs except TLR3. However, TLR4 can signal through both MyD88 and TRIF dependent pathway. The TLR engagements results in the formation of myddosome, which consists of MyD88, IRAK1 and IRAK4. In the myddosome, IRAK4 activates IRAK1 which in turn activates TRAF6. TRAF6 then promotes lysine-63 (K63) linked polyubiquitination (Ub) of itself and TAK1. TAK1 forms a complex with the regulatory subunits TAB1, TAB2, and TAB3, which interact with polyubiquitin chains generated by TRAF6 to mediate TAK1 activation. Together this complex phosphorylates the canonical IKK complex, consisting of IKKα and IKKβ and the regulatory subunits NEMO, leading to phosphorylation and subsequent degradation of IκB. This ultimately results in the NF-κB (p65/p50) translocation into the nucleus, and the subsequent transcription of proinflammatory cytokines. MyD88 dependent pathways can lead to the production of type I IFNs, as shown by TLR7 and TLR9 in the endosomal compartment, which requires recruitment of TRAF3 and IKKα to the MyD88-IRAK-TRAF6 complex and subsequent phosphorylation of IRF7 by IRAK1 and IKKα. TLR engagement also induces TRIF activation following TRAF6 and TRAF3 recruitment. TRAF6 recruits RIP1, which activates the TAK1 complex and IKK complex, leading to MAPK, NF-κB, and inflammatory cytokines activation. TRADD is involved in RIP-1 activation. Additionally, Pellino 1 binds to RIP1 to mediate the activation of IKK. TBK1 and IKK complex formation results in the activation and translocation of IRF3 and IRF7 to nucleus, resulting in transcription of type I IFNs. ‘P’ indicates phosphorylation. CMV: Cytomegalovirus; HCV: Hepatitis C virus; HBV: Hepatitis B virus; HSV: Herpes simplex virus; EBV: Epstein-Barr virus; VZV: Varicella zoster virus; VV: Vaccinia virus; MV: Measles virus; JUNV: Junin virus; VSV: Vesicular stomatitis virus; MMLV: Moloney murine leukemia virus; MMTV: Mouse mammary tumor virus; CBV: Coxsackie B virus; HIV: Human immunodeficiency virus; EBOV: Ebola virus; RSV: Respiratory syncytial virus; KSHV: Kaposi sarcoma herpesvirus; IAV: Influenza A virus; HSV-1/-2: Herpes simplex virus -1/2; Rhinovirus; Reovirus; FV: Friend retrovirus; WNV: West Nile virus; RABV: Rabies virus; FrMLV; Friend murine leukemia virus; ECMV: encephalomyocarditis virus; SeV: Sendai virus; EV-A71: Enterovirus A71; VZV: varicella zoster virus (VZV); AdV: Adenovirus; EV-A71: Enterovirus A71.

Text mining of the figure suggests these Homo sapiens genes: TLR2, TLR4, TLR10, VV, MAL, MYD88, IRAK1, IRAK4, TRAF6, TLR3, TLR7, TLR8, TLR9, TRADD, TAB2, TRAF3, TAB3, TAB1, MKKS, TBK1, IRF3, IRF7
